Organism: Brucella melitensis biotype 2 (strain ATCC 23457)

Sub-pathway: (R)-lactate from methylglyoxal
Step 2 of 2: Hydroxyacylglutathione hydrolase, gene gloB (BMEA_A1993), UniProt C0RFI1, EC 3.1.2.6
  an S-(2-hydroxyacyl)glutathione + H2O = a 2-hydroxy carboxylate + glutathione + H(+) [RHEA:21864]
  Cofactors: Zn(2+)
  Function: Thiolesterase that catalyzes the hydrolysis of S-D-lactoyl-glutathione to form glutathione and D-lactic acid.
  Evidence for the pathway: by sequence model

Pathway: methylglyoxal degradation (secondary metabolite metabolism) in Brucella melitensis biotype 2 (strain ATCC 23457).
